LUARIS (Homo sapiens): relations recorded in Comparative Toxicogenomics Database

LUARIS is affected by aflatoxin B1 [PMID 30157460, 32234424]; benzo[a]pyrene [PMID 30157460]; methylisothiazolinone [PMID 31629900]; sodium arsenite [PMID 29301061, 32844245].